glucomannan degradation locus of Bacillus subtilis (PUL0238)
============================================================

Experimentally studied polysaccharide utilization locus (dbCAN-PUL).
Substrate: glucomannan
Direction: degradation
Organism: Bacillus subtilis
Genome: NC_000964.3, 626622-633862
Loci: gmuBACDREFG
Evidence: Northern Blot
PMID: 18177310
CAZyme families: GH1,GH26

Genes in order:

BSU_05810 (gmuB), 1-312 (+): transporter, TC 4.A.3.2.6
BSU_05820 (gmuA), 312-644 (+): transporter, TC 4.A.3.2.8
BSU_05830 (gmuC), 663-1991 (+): transporter, TC 4.A.3.2.8
BSU_05840 (gmuD), 2009-3406 (+): CAZyme, GH1
BSU_05850 (gmuR), 3549-4262 (+): transcription factor, GntR,DBD-SUPERFAMILY + 0037767
BSU_05860 (gmuE), 4291-5190 (+): ROK fructokinase%3B glucomannan utilization protein E
BSU_05870 (gmuF), 5187-6134 (+): phosphohexomutase%3B cupin family
BSU_05880 (gmuG), 6153-7241 (+): CAZyme, GH26